trovafloxacin
Rattus norvegicus, Comparative Toxicogenomics Database, MeSH C080163

Trovafloxacin results in decreased expression of mRNA:
- Acaca, Acsf2, Actb, Actg1, Acy1, Adipor2, Akr7a3, Aldh1a1, Aldh1b1, Amd1, Ap1s1, Arhgap24, Dcph1, Atp6v0e2, Bpnt1, Bst2, Casp7, Ccnb2, Ccnd1, Cd36, Cdc20, Cdk1, Cdkn3, Cks2, Copg1, Cpox, Cs, Cyp2b12, Dapk1, Ddx1, Dgat2, Dlst, Dnph1, Dtymk, Dut, Eif2s1, Eif3c, Eif3l, Elovl6, Emc1, Ephx1, Ergic1, Erp29, Fam98a, Fasn, Fkbp4, G6pd, Gadd45g, Gapdh, Gclc, Gfm1, Ggcx, Glrx3, Gpam, Gsr, Gss, Gsta3, Hacd3, Hmgn3, Hsph1, Htatip2, Ide, Idh2, Irf1, Kpna2, Kpnb1, Krt18, Laptm4b, Letm1, Lgalsl, Lmna, Lsm4, Lta4h, Lyz2, Mal2, Mdh2, Me1, Mgll, Mrpl12, Mrps18b, Mttp, Naa15, Ndufaf4, Nme1, Nme2, Notch2, P2ry2, Pacsin2, Pcsk6, Pctp, Pde4b, Pdhx, Pdlim1, Perp, Pgk1, Pgm1, Plbd1, Plin2, Plin3, Ppa1, Ppox, Ppp1r14a, Ppp1r14b, Prss23, Psmb10, Ptgr2, Ptma, Ptpn21, Pttg1, Ran, Rangap1, Rarb, Rb1, Reep6, Rmdn2, Rnf26, Rpa1, Rpl7l1, Rrm2, Sae1, Sarnp, Scd, Sec24d, Sf3a3, Sfpq, Slc17a3, Slc22a1, Slc34a2, Slc35e3, Slc41a2, Snd1, Spart, Srebf1, Srm, Srp72, Srsf2, Srsf3, Ssx2ip, Stip1, Stmn1, Tcirg1, Tent2, Tfdp1, Tfg, Thrsp, Tkfc, Tkt, Tmem41a, Tmpo, Tmx2 (PMID 24136188)
- Tomm70, Tpi1, Tpm3, Ttc7a, Tuba1c, Tuba4a, Tubb2a, Tubb4b, Tubb5, Ube2c, Ubqln1, UGT2B17, Umps, Xpnpep2, Xpo1, Yars1 (PMID 24136188)

Trovafloxacin results in increased expression of mRNA:
- Adap2, Ammecr1l, ANKHD1-EIF4EBP3, Apon, Atrn, C5h1orf50, C5l1, Casp6, Cdc42ep4, Cpt1a, Cyp8b1, Eif4a2, Fmo3, Glyat, Gnl3, Gpld1, Hacl1, Hao2, Ifrd1, Ip6k2, Ist1, Klf9, Klhl24, Lpin1, Lrp6, Mphosph8, Mt1a, Nr3c1, Nup98, Obp3, Pbld1, Pink1, Plpp3, Proser2, Ptp4a1, Rnf39, Rsrp1, Sat1, Sds, Sh3bp5, Slc17a2, Slc46a1, SLCO1A2, Socs2, Sptssa, Srrm2, Stard4, Sts, Synrg, Tbc1d14, Tle1, Tmem106b, Tmx4, Tob2, Tpst1, Trak1, Ulk1, Wbp1l, Xbp1, Ypel3, Ypel5 (PMID 24136188)

Trovafloxacin results in decreased expression of:
- Tnf (PMID 24136188)

Trovafloxacin results in decreased uptake of protein:
- Tnf (PMID 19638433)

Interactions in context:
- [IFNG protein co-treated with IL1A protein co-treated with TNF protein co-treated with lipopolysaccharide, Escherichia coli O111 B4] results in increased susceptibility to trovafloxacin (PMID 19362101)
